EC 2.5.1.49: O-acetylhomoserine aminocarboxypropyltransferase (BRENDA) (part 2 of 2)
Reaction: O-acetyl-L-homoserine + methanethiol = L-methionine + acetate

Yeom, H.J.; Hwang, B.J.; Lee, M.S.; Kim, Y.; Lee, H.S. Regulation of enzymes involved in methionine biosynthesis in Corynebacterium glutamicum (2004), J. Microbiol. Biotechnol., 14, 373-378.
Organisms: Corynebacterium glutamicum
Natural substrates and products: O-acetyl-L-homoserine + methanethiol -> L-methionine + acetate (methionine biosynthesis pathway)
Inhibitors (-): L-methionine (10 mM, residual activity is 13%); no repression by S-adenosyl-L-methionine
Names used: O-acetylhomoserine sulfhydrylase

Matityahu, I.; Kachan, L.; Bar Ilan, I.; Amir, R. Transgenic tobacco plants overexpressing the Met25 gene of Saccharomyces cerevisiae exhibit enhanced levels of cysteine and glutathione and increased tolerance to oxidative stress (2006), Amino Acids, 30, 185-194.
Organisms: Saccharomyces cerevisiae
Substrates and products: the enzyme sulfhydrylates both O-acetyl-L-homoserine and O-acetylserine using sulfide to yield homocysteine and cysteine, respectively; O-acetyl-L-homoserine + H2S -> L-homocysteine + acetic acid
Cofactors: pyridoxal 5'-phosphate
Cloning: expressed in Nicotiana tabacum
Names used: AHS; O-acetylhomoserine sulfhydrylase; OAH-OAS sulfhydrylase

Tang, C.; Zhang, Z.; Xu, B.; Li, M.; Liu, J.; Cui, J. Two newly synthesized 5-methyltetrahydrofolate-like compounds inhibit methionine synthase activity accompanied by cell cycle arrest in G1/S phase and apoptosis in vitro (2008), Anticancer Drugs, 19, 697-704.
Organisms: Homo sapiens
Inhibitors (-): diethyl N-[[3-bromo-4-([[2,4-diamino-5-(2,3-dibromopropyl)-5,6,7,8-tetrahydropyrido[3,2-d]pyrimidin-6-yl]methyl]amino)phenyl]carbonyl]glutamate (inhibition of methionine synthase, arrest of cell cycle in G1/S phase and apoptosis. Treatment results in increase in cyclin E and cyclin-dependent kinase 2, reduction of caspase-3, poly(ADP-ribose) polymerase, caspase-8, and caspase-9 protein levels); N-[[3-bromo-4-([[2,4-diamino-5-(2,3-dibromopropyl)-5,6,7,8-tetrahydropyrido[3,2-d]pyrimidin-6-yl]methyl]amino)phenyl]carbonyl]glutamic acid (inhibition of methionine synthase, arrest of cell cycle in G1/S phase and apoptosis. Treatment results in increase in cyclin E and cyclin-dependent kinase 2, reduction of caspase-3, poly(ADP-ribose) polymerase, caspase-8, and caspase-9 protein levels)
IC50: 0.0014 mM for N-[[3-bromo-4-([[2,4-diamino-5-(2,3-dibromopropyl)-5,6,7,8-tetrahydropyrido[3,2-d]pyrimidin-6-yl]methyl]amino)phenyl]carbonyl]glutamic acid (pH 7.2, 37°C); 0.01 mM for diethyl N-[[3-bromo-4-([[2,4-diamino-5-(2,3-dibromopropyl)-5,6,7,8-tetrahydropyrido[3,2-d]pyrimidin-6-yl]methyl]amino)phenyl]carbonyl]glutamate (pH 7.2, 37°C)
Source tissue: HL-60 cell

Ott, N.; Geddert, H.; Sarbia, M. Polymorphisms in methionine synthase (A2756G) and cystathionine beta-synthase (844ins68) and susceptibility to carcinomas of the upper gastrointestinal tract (2008), J. Cancer Res. Clin. Oncol., 134, 405-410.
Organisms: Homo sapiens
Protein: patients with esophageal squamous cell carcinoma, Barretts esophagus-associated esophageal adenocarcinoma, cardiac carcinoma, or gastric carcinoma
Application: medicine (no significant difference in polymorphism A2756G distribution is observed between controls and patients with esophageal squamous cell carcinoma. There is no association between methionine synthase A2756G polymorphism and the cystathionine beta-synthase 844ins68 insertion polymorphism and cancer of the upper gastrointestinal tract)

Lima, C.S.; Ortega, M.M.; Ozelo, M.C.; Araujo, R.C.; De Souza, C.A.; Lorand-Metze, I.; Annichino-Bizzacchi, J.M.; Costa, F.F. Polymorphisms of methylenetetrahydrofolate reductase (MTHFR), methionine synthase (MTR), methionine synthase reductase (MTRR), and thymidylate synthase (TYMS) in multiple myeloma risk (2008), Leuk. Res., 32, 401-405.
Organisms: Homo sapiens
Protein: patients with multiple myeloma
Application: medicine (no association of the polymorphisms A2756G in methionine synthase gene, C677T and A1298C in methylenetetrahydrofolate reductase gene, and 2R-3R in thymidylate synthase gene with increased risk for multiple myeloma)

Tran, T.H.; Krishnamoorthy, K.; Begley, T.P.; Ealick, S.E. A novel mechanism of sulfur transfer catalyzed by O-acetylhomoserine sulfhydrylase in the methionine-biosynthetic pathway of Wolinella succinogenes (2011), Acta Crystallogr. Sect. D, 67, 831-838.
Organisms: Wolinella succinogenes
Protein: METY (Q7M844)
Cofactors: pyridoxal 5'-phosphate
Crystal structure: to 2.2 A resolution, space group C2, two monomers per asymmetric unit. The monomer adopts an alpha/beta fold and consists of a large central seven-stranded beta-sheet, a two-stranded beta-sheet and a three-stranded beta-sheet. The beta-sheets are flanked by a total of 12 alpha-helices and two 3(10)-helices. The active site is located near the N-terminus of alpha3. The pydridoxal 5'-phosphate-binding site is occupied by water molecules in the absence of the cofactor. The phosphate group of pydridoxal 5'-phosphate makes hydrogen bonds to Thr204, Ser202 and the amide N-atoms of Gly83 and Met84. Asp180 is within salt-bridge distance of the N1 atom of pydridoxal 5'-phosphate. Leu353, Met183, Ile87 and Met84 interact with the hydrophobic region of pydridoxal 5'-phosphate
Names used: MetY; OAHS

Yin, J.; Garen, C.R.; Bateman, K.; Yu, M.; Lyon, E.Z.; Habel, J.; Kim, H.; Hung, L.W.; Kim, C.Y.; James, M.N. Expression, purification and preliminary crystallographic analysis of O-acetylhomoserine sulfhydrylase from Mycobacterium tuberculosis (2011), Acta Crystallogr. Sect. F, 67, 959-963.
Organisms: Mycobacterium tuberculosis, Mycobacterium tuberculosis H37Rv
Protein: MT3443 (L7N4M1) (putative) [Mycobacterium tuberculosis, Mycobacterium tuberculosis H37Rv]
Crystal structure: to 2.1 A resolution, space group P21 [Mycobacterium tuberculosis]
Cloning: expression in Escherichia coli [Mycobacterium tuberculosis]
Names used: MetC [Mycobacterium tuberculosis]

Bolten, C.J.; Schroeder, H.; Dickschat, J.; Wittmann, C. Towards methionine overproduction in Corynebacterium glutamicum - methanethiol and dimethyldisulfide as reduced sulfur sources (2010), J. Microbiol. Biotechnol., 20, 1196-1203.
Organisms: Corynebacterium glutamicum
Substrates and products: 2 O-acetyl-L-homoserine + dimethyldisulfide -> 2 L-methionine + 2 acetate (dimethyldisulfide may be reductively cleaved into methanethiol prior to assimilation); 2 O-acetyl-L-homoserine + H2S -> 2 L-homocysteine + 2 acetate; O-acetyl-L-homoserine + methanethiol -> L-methionine + acetate
Specific activity: 61 µmol/min/mg (substrate dimethyldisulfide, pH 7.8, 30°C); 63 µmol/min/mg (substrate methanethiol, pH 7.8, 30°C); 480 µmol/min/mg (substrate H2S, pH 7.8, 30°C)
Function: physiological function (wild-type cells are able to grow on both methanethiol and dimethyldisulfide as sole sulfur sources. Both sulfur compounds are incorporated as an entire molecule, adding the terminal S-CH3 group to O-acetylhomoserine. In this reaction, methionine is directly formed. the reaction is catalyzed by O-acetylhomoserine sulfhydrylase MetY. The deletion of metY results in methionine auxotrophic strains grown on methanethiol or dimethyldisulfide as sole sulfur sources. In vitro studies with the wild-type reveal a relatively low activity of MetY for methanethiol and dimethyldisulfide)
Application: synthesis (overexpression of gene metY increases the in vitro activity of O-acetylhomoserine aminocarboxypropyltransferase to 1780 mU/mg and is beneficial for methionine production, since the intracellular methionine pool increases 2fold in the engineered strain)

Kulikova, V.V.; Revtovich, S.V.; Bazhulina, N.P.; Anufrieva, N.V.; Kotlov, M.I.; Koval, V.S.; Morozova, E.A.; Hayashi, H.; Belyi, Y.F.; Demidkina, T.V. Identification of O-acetylhomoserine sulfhydrylase, a putative enzyme responsible for methionine biosynthesis in Clostridioides difficile Gene cloning and biochemical characterizations (2019), IUBMB Life, 71, 1815-1823 .
Organisms: Clostridioides difficile, Clostridioides difficile 630
Protein: metY (Q187D4) [Clostridioides difficile, Clostridioides difficile 630]
Substrates and products: O-acetyl-L-homoserine + hydrogen sulfide -> L-homocysteine + acetate [Clostridioides difficile, Clostridioides difficile 630]; O-acetyl-L-homoserine + methanethiol -> L-methionine + acetate [Clostridioides difficile, Clostridioides difficile 630]
Cofactors: pyridoxal 5'-phosphate [Clostridioides difficile]; pyridoxal 5'-phosphate (the absorption spectrum of the holoenzyme at pH 7.5 shows a major band in the region of 415-416 nm corresponding to ketoenamine tautomer of the internal aldimines) [Clostridioides difficile]
Inhibitors (-): L-methionine (product inhibition) [Clostridioides difficile]; L-propargylglycine (irreversible, rapid inactivation; suicide inhibitor) [Clostridioides difficile]; Ngamma-acetyl-L-2,4-diaminobutyric acid (competitive; competitive and reversible inhibition) [Clostridioides difficile]
Ki: 0.04 mM for Ngamma-acetyl-L-2,4-diaminobutyric acid (pH 7.5, 25°C) [Clostridioides difficile]; 9 mM for L-methionine (pH 7.5, 25°C) [Clostridioides difficile]
KM: 0.4 mM for hydrogen sulfide (pH 7.5, 25°C) [Clostridioides difficile]; 0.4 mM for methanethiol (pH 7.5, 25°C) [Clostridioides difficile]; 0.6 mM for O-acetyl-L-homoserine (pH 7.5, 25°C) [Clostridioides difficile]
kcat: 94.12 s-1 for O-acetyl-L-homoserine (pH 7.5, 25°C) [Clostridioides difficile]; 96.65 s-1 for hydrogen sulfide (pH 7.5, 25°C) [Clostridioides difficile]; 96.65 s-1 for methanethiol (pH 7.5, 25°C) [Clostridioides difficile]
kcat/KM: 160 mM-1 s-1 for O-acetyl-L-homoserine (pH 7.5, 25°C) [Clostridioides difficile]; 240 mM-1 s-1 for hydrogen sulfide (pH 7.5, 25°C) [Clostridioides difficile]; 240 mM-1 s-1 for methanethiol (pH 7.5, 25°C) [Clostridioides difficile]
Specific activity: 50 µmol/min/mg (pH 7.5, 25°C) [Clostridioides difficile]
Subunits: tetramer (4 * 46000, SDS-PAGE, 4 * 46355, calculated from sequence) [Clostridioides difficile]
Molecular weight: 180000 Da (gel filtration) [Clostridioides difficile]; 180000 Da (gel fitration) [Clostridioides difficile]
pH optimum: 7.5 (higher activity is shown in potassium phosphate buffer compared to sodium phosphate and Tris-HCl buffers) [Clostridioides difficile]
Names used: MetY [Clostridioides difficile]; OAHS [Clostridioides difficile]; Q187D4 [Clostridioides difficile]